alcaligin synthetase
KEGG ortholog K28700
Symbol: alcC
EC: 6.3.2.-

## Reactions catalysed
* Pre-alcaligin + ATP <=> Alcaligin + Diphosphate + AMP (R13592)
* 2 4-[[(3S)-4-Amino-3-hydroxybutyl]-hydroxyamino]-4-oxobutanoic acid + ATP <=> Pre-alcaligin + Diphosphate + AMP (R13591)

## Pathways
* Biosynthesis of various siderophores (map00975)
* Metabolic pathways (map01100)
* Biosynthesis of secondary metabolites (map01110)

## Modules
* Alcaligin biosynthesis, putrescine => alcaligin (M01056)

## Cross-references
* COG: COG4264

## References
* Pradel E et al. Identification of AlcR, an AraC-type regulator of alcaligin siderophore synthesis in Bordetella bronchiseptica and Bordetella pertussis. J Bacteriol 180:871-80 (1998) PMID:9473041
